Category: Nucleoporins
Organism: Homo sapiens
Source: HGNC, mainclass

Members (30):
- AAAS, AHCTF1, GLE1, NDC1, NUP107, NUP133, NUP153, NUP155, NUP160, NUP188, NUP205, NUP210, NUP214, NUP35, NUP37, NUP43, NUP50, NUP54, NUP58, NUP62, NUP85, NUP88, NUP93, NUP98, POM121, RAE1, RANBP2, SEC13, SEH1L, TPR